Pathway figure: Signaling Pathways in Bone Development and Their Related Skeletal Dysplasia
Paper: Signaling Pathways in Bone Development and Their Related Skeletal Dysplasia. Alessandra Guasto, et al. Int J Mol Sci. 2021 May;22(9):4321. PMC8122623, F2
Possible Homo sapiens genes, matched automatically to the figure's text: SFRP4, SOST, LRP6, LRP5, ROR2, MAML1, HEY, MSC

Caption: WNT and NOTCH signaling pathways in chondrocyte and osteoblast differentiation. (A) WNT ligands bind to the FZD receptors with or without specific co-receptors like LRP5, LRP6 and ROR2. In the canonical pathway, WNT binding activates the translocation of β-catenin in the nucleus. This inhibits the first step of chondrogenesis but induces the chondrocyte hypertrophic differentiation and osteoblast differentiation and maturation. The non-canonical pathways, through the activation of DVL, JNK and PLC proteins, activate PKC and induce chondrocyte proliferation. WNT signaling can be negatively regulated by extracellular inhibitors, such as SOST, GREM1 and SFRP4, and by intracellular inhibitors, like AMER1. (B) In the NOTCH pathways, DLL or JAG ligands bind to NOTCH receptor and cause consequent proteolytic cleavages resulting in the release of NICD which translocate in the nucleus and interact with MAML1 and RBPJk proteins. NOTCH signaling inhibits chondrogenesis, and the first and the last stages of osteoblast differentiation, but promotes the differentiation of osteoprogenitors in osteoblast precursors.
